RHO GTPases regulate CFTR trafficking

Organism: Homo sapiens
Source: Reactome R-HSA-5627083

Activated RHO GTPase RHOQ (TC10) regulates the trafficking of CFTR (cystic fibrosis transmembrane conductance regulator) by binding to GOPC (Golgi-associated and PDZ and coiled-coil motif-containing protein) also known as PIST, FIG or CAL. GOPC is a Golgi resident protein that binds several membrane proteins, thereby modulating their expression. In the absence of RHOQ, GOPC bound to CFTR directs CFTR for lysosomal degradation, while GTP-bound RHOQ directs GOPC:CFTR complex to the plasma membrane, thereby rescuing CFTR (Neudauer et al. 2001, Cheng et al. 2005).
PMID: 15546864, 11162552

Part of: RHO GTPase Effectors

Steps (the source gives no order; links and order are inferred where one step's product is used by another):

Reaction 1: RHOQ binds GOPC:CFTR
Reaction: GOPC:CFTR + RHOQ:GTP → TC10:CAL:CFTR
Location: Golgi-associated vesicle membrane
GTP-bound RHO GTPase RHOQ (TC10) binds GOPC (also known as PIST, CAL or FIG) dimer (Neudauer et al. 2001, Cheng et al. 2005) in complex with CFTR (cystic fibrosis transmembrane conductance regulator) on Golgi-associated vesicles (Cheng et al. 2005).
Where:
  GOPC:CFTR = complex of CAL dimer, CFTR dimer
  CAL dimer = complex of 2 GOPC
  CFTR dimer = complex of 2 CFTR
  RHOQ:GTP = complex of GTP, RHOQ
  TC10:CAL:CFTR = complex of GOPC:CFTR, RHOQ:GTP
PMID: 15546864, 11162552
Follows, from another pathway: RHOQ translocates to the Golgi-associated vesicle membranes (in RHOQ GTPase cycle)
Followed by: step 2

Reaction 2: RHOQ positively regulates trafficking of GOPC:CFTR to the plasma membrane
Reaction: TC10:CAL:CFTR [Golgi-associated vesicle membrane] → RHOQ:GTP:GOPC:CFTR [plasma membrane]
Positive regulators: TC10:CAL:CFTR [Golgi-associated vesicle membrane]
While binding of GOPC (also known as CAL, PIST or FIG) to CFTR (cystic fibrosis transmembrane conductance regulator) promotes lysosomal degradation of CFTR, binding of active RHOQ to GOPC:CFTR complex redirects CFTR to the plasma membrane and prevents its degradation (Cheng et al. 2005).
Where:
  RHOQ:GTP:GOPC:CFTR = complex of RHOQ:GTP, CAL:CFTR
  CAL:CFTR = complex of CAL dimer, CFTR dimer
PMID: 15546864

Reaction 3: GOPC promotes translocation of CFTR to lysosomes
Reaction: GOPC:CFTR [Golgi-associated vesicle membrane] → CAL:CFTR [lysosomal membrane]
Positive regulators: GOPC:CFTR [Golgi-associated vesicle membrane] (active unit: CAL dimer)
Binding of GOPC (also known as CAL, PIST or FIG) to CFTR (cystic fibrosis transmembrane conductance regulator) promotes translocation of GOPC:CFTR complex to lysosomes, which is followed by lysosomal degradation of CFTR (Cheng et al. 2005).
PMID: 15546864

Genes (3): CFTR, GOPC, RHOQ